TBL1X (transducin beta like 1 X-linked)
Homo sapiens, OmniPath curated transcription factor targets

Targets, with the resources that list them (1):
- MYC (MYC proto-oncogene, bHLH transcription factor): CollecTRI, TRRUST; PMID 20493879
